Eif4ebp1 (eukaryotic translation initiation factor 4E binding protein 1)
Rattus norvegicus, PhosphoSitePlus regulatory sites

Protein type: Translation; Translation initiation
UniProt: Q62622

Modified sites with a known effect (6):
- T36 phosphorylation: PPGDYSTtPGGTLFS | domain eIF_4EBP | function: molecular association, regulation; phosphorylation | process: translation, altered | protein binding: EIF4E (disrupted) | PMID 10779345; 20736160; 9806882
- T45 phosphorylation: GGTLFSTtPGGTRII | domain eIF_4EBP | function: molecular association, regulation; phosphorylation | process: translation, altered | protein binding: EIF4E (disrupted) | PMID 10779345; 20736160; 9806882
- S64 phosphorylation: FLMECRNsPVAKTPP | domain eIF_4EBP | function: molecular association, regulation | process: translation, altered | protein binding: EIF4E (disrupted) | PMID 10779345; 9806882
- T69 phosphorylation: RNSPVAKtPPKDLPT | domain eIF_4EBP | function: molecular association, regulation; phosphorylation | process: translation, altered | protein binding: EIF4E (induced); EIF4E (disrupted) | PMID 10779345; 20736160; 9806882
- S82 phosphorylation: PTIPGVTsPTSDEPP | domain eIF_4EBP | function: molecular association, regulation | process: translation, altered | protein binding: EIF4E (disrupted) | PMID 10779345
- S111 phosphorylation: KRAGGEEsQFEMDI_ | domain eIF_4EBP | function: molecular association, regulation | protein binding: EIF4E (disrupted) | PMID 11146653
